Type: synthetic organic

Targets:
1. beta-secretase 1 [BACE1] (inhibitor, inhibition; pKi 6.1; human; PMID 30637955)
2. beta-secretase 2 [BACE2] (inhibitor, inhibition, selective; pKi 8.8; human; PMID 30637955)

Ligand: compound 3l [PMID: 30637955]